RHEA:52188: 1-aci-nitro-2-(1H-indol-3-yl)ethane + glutathione = (E)-1-(glutathione-S-yl)-2-(1H-indol-3-yl)acetohydroximate + H2O

Left side:
- 1-aci-nitro-2-(1H-indol-3-yl)ethane: CHEBI:136445; formula C10H10N2O2, charge 0; SMILES [O-][N+](O)=CCc1c[nH]c2ccccc12
- glutathione [glutathionate(1−)]: CHEBI:57925; formula C10H16N3O6S, charge -1; SMILES [NH3+][C@@H](CCC(=O)N[C@@H](CS)C(=O)NCC(=O)[O-])C(=O)[O-]
Right side:
- (E)-1-(glutathione-S-yl)-2-(1H-indol-3-yl)acetohydroximate [(E)-1-(glutathion-S-yl)-2-(indol-3-yl)acetohydroximate(1−)]: CHEBI:136444; formula C20H24N5O7S, charge -1; SMILES [NH3+][C@@H](CCC(=O)N[C@@H](CS/C(Cc1c[nH]c2ccccc12)=N/O)C(=O)NCC(=O)[O-])C(=O)[O-]
- H2O [water]: CHEBI:15377; formula H2O, charge 0; SMILES O
Reaction SMILES (left to right): [O-][N+](O)=CCC1=CNC2=C1/C=C\C=C/2.[NH3+][C@@H](CCC(=O)N[C@@H](CS)C(=O)NCC(=O)[O-])C(=O)[O-]>>[NH3+][C@@H](CCC(=O)N[C@@H](CS/C(CC1=CNC2=C1C=CC=C2)=N/O)C(=O)NCC(=O)[O-])C(=O)[O-].[H]O[H]
Status: approved, chemically balanced.
Cross-references: MetaCyc RXN-11421; KEGG R11736
Comment: RHEA:52188 part of RHEA:52180

Literature: PMID:12970475, PMID:11158532, PMID:21712415
